Possible Mus musculus genes, matched automatically to the figure's text: Gls, gs, Gs

Caption: Upregulated pathways are shown in red. CPS, carbamoyl phosphate dehydrogenase; FXR, farnesoid X receptor; GLS, glutaminase; GLUD, glutamate dehydrogenase; GS, glutamine synthetase; NASH, non-alcoholic steatohepatitis; OCT, ornithine transcarbamoylase; SDH, succinate dehydrogenase.
Paper: Glutaminolysis-ammonia-urea Cycle Axis, Non-alcoholic Fatty Liver Disease Progression and Development of Novel Therapies. Ángela Rojas, et al. J Clin Transl Hepatol. 2022 Apr 28;10(2):356-362. PMC9039703, F2
Pathway figure: Glutamine metabolism pathway and its association with NASH-fibrogenesis
